MNXR99574: Ferrioxamine Fe III reduction and offloading

Reaction: FADH2 + 2 Ferrioxamine-G-fe = FAD + 2 Fe(2+) + 2 Ferrioxamine-G
Not balanced or not checked.
Compounds:
- FADH2 (MNXM1105762; chebi:58307), C27H33N9O15P2, charge -2, SMILES CC1=CC2=C(C=C1C)N(C[C@H](O)[C@H](O)[C@H](O)COP(=O)([O-])OP(=O)([O-])OC[C@H]1O[C@@H](N3C=NC4=C3N=CN=C4N)[C@H](O)[C@@H]1O)C1=C(N2)C(=O)NC(=O)N1
- Ferrioxamine-G-fe (MNXM146394; biggM:feroxGfe)
- FAD (MNXM1364149; chebi:57692), C27H33N9O15P2, charge 0, SMILES CC1=CC2=C(C=C1C)N(C[C@H](O)[C@H](O)[C@H](O)COP(=O)(O)OP(=O)(O)OC[C@H]1O[C@@H](N3C=NC4=C3N=CN=C4N)[C@H](O)[C@@H]1O)C1=NC(=O)NC(=O)C1=N2
- Fe(2+) (MNXM1370983; chebi:29033), Fe, charge 2, SMILES [Fe+2]
- Ferrioxamine-G (MNXM146393; biggM:feroxG)

The same reaction in each source database:
- BiGG FEROXGFER1 (Ferrioxamine Fe III reduction and offloading): Flavin adenine dinucleotide oxidized + 2 Fe2+ mitochondria + 2 H+ + 2 Ferrioxamine-G = Flavin adenine dinucleotide reduced + 2 Ferrioxamine-G-fe
